Recon3D flux-consistent model: Nucleotide sugar metabolism
Organism: Homo sapiens
1 reaction and 1 gene.

1. UDP-D-Glucuronate Decarboxylase, Golgi Apparatus, EC 4.1.1.35
   H+ + Uridine-5'-Diphosphate-Glucuronate => CO2 + Uridine-5'-Diphosphate-Alpha-D-Xylose  (Golgi apparatus)
   Genes: UXS1
   Evidence: PMID 11877387, 4293108, 8496172